# 3-Methoxy-D-homoestra-1,3,5(10),8,14-pentaen-17abeta-ol
KEGG compound C15063

Properties
Formula: C20H24O2
Exact mass: 296.1776
Mol weight: 296.4034

Cross-references
PubChem: 17396060
ChEBI: 79583
NIKKAJI: J2.791.801H
